Relations of Homo sapiens MIA3 in Recon X, through Pathway Commons
Pathway Commons derived these pairs by rule from the database's reactions. Any PMIDs belong to those reactions, and may not test the pair.

MIA3 catalyses a step that follows the step catalysed by ACOT2 [PMID 216417, 2537226, 6252205, 16753811]; ACOT4 [PMID 216417, 2537226, 6252205, 16753811]; ACOT7 [PMID 216417, 2537226, 6252205, 16753811]; BAAT [PMID 216417, 2537226, 6252205, 16753811]; BPGM [PMID 254224, 15949708, 17052986, 28245076, 28245077]; EGFL8 [PMID 216417, 2537226, 6252205, 16753811]; ESPN [PMID 216417, 2537226, 6252205, 16753811]; GAPDH [PMID 10714828]; GAPDHS [PMID 10714828]; PGAM1 [PMID 254224, 15949708, 17052986, 28245076, 28245077]; PPT1 [PMID 216417, 2537226, 6252205, 16753811]; PPT2 [PMID 216417, 2537226, 6252205, 16753811].
MIA3 catalyses a step that precedes the step catalysed by BPGM [PMID 254224, 15949708, 17052986, 28245076, 28245077]; GAPDH [PMID 10714828]; GAPDHS [PMID 10714828]; PGAM1 [PMID 254224, 15949708, 17052986, 28245076, 28245077]; PHGDH [PMID 10713460].
MIA3 controls consumption of 3-phosphonato-D-glycerate(3-); 3-phosphonato-D-glyceroyl phosphate(4-).
MIA3 controls production of 3-phosphonato-D-glycerate(3-); 3-phosphonato-D-glyceroyl phosphate(4-).